Pathway: dUMP biosynthesis
Organism: Neurospora crassa (strain ATCC 24698 / 74-OR23-1A / CBS 708.71 / DSM 1257 / FGSC 987)

Class: Pyrimidine metabolism

Sub-pathway: dUMP from dCTP (dUTP route)
Step 2 of 2: Deoxyuridine 5'-triphosphate nucleotidohydrolase, gene dut-1, UniProt Q6MVL2, EC 3.6.1.23
  dUTP + H2O = dUMP + diphosphate + H(+) [RHEA:10248]
  Cofactors: Mg(2+)
